Pathway: UMP biosynthesis via de novo pathway
Organism: Elusimicrobium minutum (strain Pei191)

Class: Pyrimidine metabolism

Sub-pathway: (S)-dihydroorotate from bicarbonate
Step 3 of 3: Dihydroorotase, gene pyrC (Emin_0726), UniProt B2KCN5, EC 3.5.2.3
  (S)-dihydroorotate + H2O = N-carbamoyl-L-aspartate + H(+) [RHEA:24296]
  Cofactors: Zn(2+)
  Function: Catalyzes the reversible cyclization of carbamoyl aspartate to dihydroorotate.
  Evidence for the pathway: by sequence model
